Reaction: NADP+ + Glucose 6-phosphate <-> H+ + NADPH + 6-Phospho-D-glucono-1,5-lactone (SABIO-RK)

Bos taurus: glucose 1-dehydrogenase (EC 1.1.1.47).
  - Glucose 6-phosphate + NADP+ => 6-Phospho-D-glucono-1,5-lactone + H+ + NADPH; rate law Ordered Bi Bi; pH 10, 30 °C; concentration(unknown compound) 4.7e-08 M, Km(NADP+) 3.62e-05 ± 2.7e-06 M, Vmax 0.0001263 ± 2.4e-05 M s^-1, Kd(NADP+) 5.18e-06 ± 1.18e-06 M, Km(Glucose 6-phosphate) 0.00096 ± 5.6e-05 M
Bos taurus: glucose 1-dehydrogenase (EC 1.1.1.47). Source: Bovine liver glucose dehydrogenase: isolation and characterization (PMID 7092232).
  - NADP+ + Glucose 6-phosphate => 6-Phospho-D-glucono-1,5-lactone + NADPH + H+; tissue liver; rate law Ordered Bi Bi; pH 8, 30 °C; Vmax 1.683e-05 ± 1.167e-06 M s^-1, concentration(unknown compound) 4.7e-08 M, Km(NADP+) 2.37e-06 ± 4.1e-07 M, Kd(NADP+) 3.99e-06 ± 3.3e-07 M, Km(Glucose 6-phosphate) 2.12e-05 ± 1.7e-06 M
  - NADP+ + Glucose 6-phosphate => 6-Phospho-D-glucono-1,5-lactone + NADPH + H+; tissue liver; rate law Ordered Bi Bi; pH 9.5, 30 °C; Km(NADP+) 6.23e-06 ± 2.9e-07 M, Km(Glucose 6-phosphate) 2.55e-05 ± 1.9e-06 M, Kd(NADP+) 5.3e-06 ± 7.8e-07 M, concentration(unknown compound) 4.7e-08 M, Vmax 2.483e-05 ± 1.667e-06 M s^-1
  - Glucose 6-phosphate + NADP+ => H+ + NADPH + 6-Phospho-D-glucono-1,5-lactone; tissue liver; rate law Ordered Bi Bi; pH 9.5, 37 °C; Vmax 0.00011 ± 5.833e-06 M s^-1, concentration(unknown compound) 4.7e-08 M, Km(NADP+) 1.03e-05 ± 4e-07 M, Km(Glucose 6-phosphate) 2.54e-05 ± 1.2e-06 M, Kd(NADP+) 5.37e-06 ± 4.8e-07 M
  - NADP+ + Glucose 6-phosphate => 6-Phospho-D-glucono-1,5-lactone + NADPH + H+; tissue liver; rate law Ordered Bi Bi; pH 7.5, 37 °C; Kd(NADP+) 4.07e-06 ± 3.5e-07 M, Km(NADP+) 2.04e-06 ± 2.3e-07 M, Vmax 3.45e-05 ± 2.833e-06 M s^-1, concentration(unknown compound) 4.7e-08 M, Km(Glucose 6-phosphate) 2.97e-06 ± 1.9e-07 M
Chlorella vulgaris: glucose-6-phosphate dehydrogenase (EC 1.1.1.49).
  - NADP+ + Glucose 6-phosphate => 6-Phospho-D-glucono-1,5-lactone + H+ + NADPH; rate law Michaelis-Menten; pH 7.8, 25 °C; Km(Glucose 6-phosphate) 0.000335 M, specific enz. activity 0.0004333 mol s^-1 g^-1, Vmax 0.0002317 mol s^-1 g^-1, concentration(Glucose 6-phosphate) 0 to 0.0033 M, concentration(NADP+) 0.0002 M
Chlorella vulgaris: glucose-6-phosphate dehydrogenase (EC 1.1.1.49), Cvchg6pdh (D2KTU8). Source: Purification and characterization of two isoforms of glucose 6-phosphate dehydrogenase (G6PDH) from Chlorella vulgaris C-27 (PMID 14519972).
  - NADP+ + Glucose 6-phosphate => H+ + 6-Phospho-D-glucono-1,5-lactone + NADPH; rate law Michaelis-Menten; pH 7.8, 25 °C; Vmax 0.0002317 mol s^-1 g^-1, concentration(Glucose 6-phosphate) 0.0033 M, concentration(NADP+) 0 to 0.0002 M, Km(NADP+) 1.56e-05 M, specific enz. activity 0.0004333 mol s^-1 g^-1
Chlorella vulgaris: glucose-6-phosphate dehydrogenase (EC 1.1.1.49), g6pdh (Q8LNZ7). Source: Purification and characterization of two isoforms of glucose 6-phosphate dehydrogenase (G6PDH) from Chlorella vulgaris C-27 (PMID 14519972).
  - NADP+ + Glucose 6-phosphate => H+ + 6-Phospho-D-glucono-1,5-lactone + NADPH; rate law Michaelis-Menten; pH 7.8, 25 °C; specific enz. activity 0.00024 mol s^-1 g^-1, concentration(NADP+) 0.0002 M, Km(Glucose 6-phosphate) 0.000154 M, concentration(Glucose 6-phosphate) 0 to 0.0033 M, Vmax 7.883e-05 mol s^-1 g^-1
  - NADP+ + Glucose 6-phosphate => NADPH + 6-Phospho-D-glucono-1,5-lactone + H+; rate law Michaelis-Menten; pH 7.8, 25 °C; Vmax 7.883e-05 mol s^-1 g^-1, concentration(NADP+) 0 to 0.0002 M, Km(NADP+) 1.24e-05 M, concentration(Glucose 6-phosphate) 0.0033 M, specific enz. activity 0.00024 mol s^-1 g^-1
Corynebacterium glutamicum: glucose-6-phosphate dehydrogenase (EC 1.1.1.49).
  - Glucose 6-phosphate + NADP+ => 6-Phospho-D-glucono-1,5-lactone + H+ + NADPH; rate law Sequential ordered Bi Bi; pH 7.5, 30 °C; concentration(NADP+) 1e-05 to 0.0002 M, Km(NADP+) 3.7e-05 ± 3e-06 M, concentration(Glucose 6-phosphate) 5e-05 to 0.001 M, Ki(NADP+) 4.5e-05 ± 1.1e-05 M, Km(Glucose 6-phosphate) 0.00015 ± 2.1e-05 M
Corynebacterium glutamicum: glucose-6-phosphate dehydrogenase (EC 1.1.1.49), zwf (Q8NQ63), Cgl1577 (Q8NQ62), Cgl1577 (Q8NQ62). Source: Kinetic Properties of the glucose-6-phosphate and 6-phosphogluconate dehydrogenases from Corynebacterium glutamicum and their application for predicting pentose phosphate pathway flux in vivo (PMID 10848959).
  - NADP+ + Glucose 6-phosphate => 6-Phospho-D-glucono-1,5-lactone + H+ + NADPH; rate law Competitive inhibition; pH 7.5, 30 °C; Ki(Glucose 6-phosphate) 1e-05 ± 2e-06 M, concentration(Glucose 6-phosphate) 5e-05 to 0.001 M, concentration(NADP+) 5e-05 M
  - NADP+ + Glucose 6-phosphate => H+ + NADPH + 6-Phospho-D-glucono-1,5-lactone; rate law Competitive inhibition; pH 7.5, 30 °C; Ki(NADP+) 2e-05 ± 2e-06 M, concentration(NADP+) 1e-05 to 0.0002 M, concentration(Glucose 6-phosphate) 0.00075 M
  - NADP+ + Glucose 6-phosphate => NADPH + H+ + 6-Phospho-D-glucono-1,5-lactone; inhibited by ADP, ATP, AMP; rate law Competitive inhibition; pH 7.5, 30 °C; concentration(NADP+) 1e-05 to 0.0002 M, Ki(ADP) 0.0087 ± 0.0006 M, Ki(AMP) 0.0036 ± 0.0004 M, concentration(Glucose 6-phosphate) 0.00015 M, Ki(ATP) 0.0077 ± 0.0009 M
  - Glucose 6-phosphate + NADP+ => NADPH + 6-Phospho-D-glucono-1,5-lactone + H+; inhibited by ADP, ATP, AMP; rate law Competitive inhibition; pH 7.5, 30 °C; Ki(ATP) 0.0121 ± 0.0028 M, concentration(NADP+) 4.5e-05 M, Ki(ADP) 0.0087 ± 0.0015 M, Ki(AMP) 0.0031 ± 0.0005 M, concentration(Glucose 6-phosphate) 5e-05 to 0.001 M
  - Glucose 6-phosphate + NADP+ => 6-Phospho-D-glucono-1,5-lactone + NADPH + H+; inhibited by ATP; rate law Uncompetitive inhibition; pH 7.5, 30 °C; Ki(ATP) 0.015 ± 0.005 M, concentration(Glucose 6-phosphate) 0.00015 M, concentration(NADP+) 1e-05 to 0.0002 M
Corynebacterium glutamicum: glucose-6-phosphate dehydrogenase (EC 1.1.1.49), zwf (Q8NQ63), Cgl1577 (Q8NQ62), zwf (Q8NQ63). Source: Kinetic Properties of the glucose-6-phosphate and 6-phosphogluconate dehydrogenases from Corynebacterium glutamicum and their application for predicting pentose phosphate pathway flux in vivo (PMID 10848959).
  - Glucose 6-phosphate + NADP+ => H+ + NADPH + 6-Phospho-D-glucono-1,5-lactone; rate law Uncompetitive inhibition; pH 7.5, 30 °C; concentration(Glucose 6-phosphate) 5e-05 to 0.001 M, concentration(NADP+) 5e-05 M, Ki(Glucose 6-phosphate) 6.1e-05 ± 1e-05 M
Homo sapiens: glucose-6-phosphate dehydrogenase (EC 1.1.1.49).
  - Glucose 6-phosphate + NADP+ => 6-Phospho-D-glucono-1,5-lactone + H+ + NADPH; rate law Hill Cooperativity; pH 8; Hill coefficient(Glucose 6-phosphate) 1 to 2, S_half(Glucose 6-phosphate) 1e-05 to 4e-05 M
  - Glucose 6-phosphate + NADP+ => H+ + 6-Phospho-D-glucono-1,5-lactone + NADPH; rate law Hill Cooperativity; pH 8; Hill coefficient(Glucose 6-phosphate) 1 to 2, S_half(Glucose 6-phosphate) 1e-05 to 4e-05 M
  - NADP+ + Glucose 6-phosphate => NADPH + 6-Phospho-D-glucono-1,5-lactone + H+; rate law Hill Cooperativity; pH 8; Hill coefficient(NADP+) 2, S_half(NADP+) 1.3e-05 to 1.5e-05 M
  - Glucose 6-phosphate + NADP+ => 6-Phospho-D-glucono-1,5-lactone + H+ + NADPH; rate law Hill Cooperativity; pH 8; Hill coefficient(NADP+) 2, S_half(NADP+) 1.3e-05 to 1.5e-05 M
  - Glucose 6-phosphate + NADP+ => H+ + 6-Phospho-D-glucono-1,5-lactone + NADPH; rate law Rapid equilibrium ordered Bi Bi; pH 7.4, 37 °C; Km(Glucose 6-phosphate) 4e-05 ± 8e-06 M, Vmax 0.00145 mol s^-1 g^-1, concentration(Glucose 6-phosphate) 2e-05 to 0.0003 M, Hill coefficient(Glucose 6-phosphate) 0.84 ± 0.15, concentration(NADP+) 1e-05 to 0.0002 M, kcat/Km(Glucose 6-phosphate) 7.4e+06 M^-1 s^-1, kcat 296 s^-1
  - Glucose 6-phosphate + NADP+ => NADPH + 6-Phospho-D-glucono-1,5-lactone + H+; rate law Competitive inhibition; pH 7.4, 37 °C; concentration(2,3-Bisphosphoglycerate) 0 to 0.012 M, Ki(2,3-Bisphosphoglycerate) 0.015 ± 0.003 M, concentration(Glucose 6-phosphate) 1e-05 to 0.0001 M
  - Glucose 6-phosphate + NADP+ => 6-Phospho-D-glucono-1,5-lactone + NADPH + H+; rate law Competitive inhibition; pH 7.4, 37 °C; concentration(NADP+) 2e-05 to 0.0002 M, concentration(NADPH) 0 to 4e-05 M, Ki(NADPH) 1.71e-05 ± 3.2e-06 M
Homo sapiens: glucose-6-phosphate dehydrogenase (EC 1.1.1.49). Source: Kinetic properties of human placental glucose-6-phosphate dehydrogenase (PMID 11311853).
  - Glucose 6-phosphate + NADP+ => 6-Phospho-D-glucono-1,5-lactone + NADPH + H+; tissue placenta; rate law Rapid equilibrium ordered Bi Bi; pH 7.4, 37 °C; Hill coefficient(NADP+) 0.86 ± 0.14, kcat/Km(NADP+) 1.48e+07 M^-1 s^-1, Km(NADP+) 2e-05 ± 1e-05 M, concentration(Glucose 6-phosphate) 2e-05 to 0.0003 M, concentration(NADP+) 1e-05 to 0.0002 M, kcat 296 s^-1, Vmax 0.00145 mol s^-1 g^-1
Hordeum vulgare: glucose-6-phosphate dehydrogenase (EC 1.1.1.49). Source: Glucose-6-phosphate dehydrogenase in barley roots: kinetic properties and localisation of the isoforms (PMID 11525521).
  - NADP+ + Glucose 6-phosphate => 6-Phospho-D-glucono-1,5-lactone + NADPH + H+; tissue root; activated by Mg2+; pH 8; Km(NADP+) 9e-06 ± 2e-06 M, concentration(NADP+) 0 to 0.00015 M, concentration(Mg2+) 0.01 M, concentration(Glucose 6-phosphate) 0 to 0.003 M, Km(Glucose 6-phosphate) 0.00103 ± 0.0001 M
  - Glucose 6-phosphate + NADP+ => H+ + NADPH + 6-Phospho-D-glucono-1,5-lactone; tissue root; activated by Mg2+; inhibited by ATP; rate law Inhibition; pH 8; concentration(Glucose 6-phosphate) 0 to 0.003 M, concentration(NADP+) 0.00015 M, concentration(ATP) 0.002 M, Km(Glucose 6-phosphate) 0.00106 ± 0.0002 M, concentration(Mg2+) 0.01 M
  - NADP+ + Glucose 6-phosphate => H+ + NADPH + 6-Phospho-D-glucono-1,5-lactone; tissue root; inhibited by ATP; rate law Inhibition; pH 8; Km(Glucose 6-phosphate) 0.00121 ± 0.0001 M, concentration(Glucose 6-phosphate) 0 to 0.003 M, concentration(NADP+) 0.00015 M, concentration(ATP) 0.002 M
  - Glucose 6-phosphate + NADP+ => 6-Phospho-D-glucono-1,5-lactone + H+ + NADPH; tissue root; activated by Mg2+; pH 8; Km(Glucose 6-phosphate) 0.0005 ± 6e-05 M, Km(NADP+) 7e-06 ± 2e-06 M, concentration(NADP+) 0 to 0.00015 M, concentration(Mg2+) 0.01 M, concentration(Glucose 6-phosphate) 0 to 0.003 M
  - NADP+ + Glucose 6-phosphate => 6-Phospho-D-glucono-1,5-lactone + H+ + NADPH; tissue root; activated by Mg2+; inhibited by ATP; pH 8; concentration(Glucose 6-phosphate) 0 to 0.003 M, concentration(NADP+) 0.00015 M, concentration(ATP) 0.002 M, Km(Glucose 6-phosphate) 0.00048 ± 8e-05 M, concentration(Mg2+) 0.01 M
  - NADP+ + Glucose 6-phosphate => NADPH + 6-Phospho-D-glucono-1,5-lactone + H+; tissue root; inhibited by ATP; rate law Inhibition; pH 8; concentration(ATP) 0.002 M, concentration(Glucose 6-phosphate) 0 to 0.003 M, concentration(NADP+) 0.00015 M, Km(Glucose 6-phosphate) 0.00065 ± 6e-05 M
  - Glucose 6-phosphate + NADP+ => H+ + NADPH + 6-Phospho-D-glucono-1,5-lactone; tissue root; activated by Mg2+; pH 8; concentration(Glucose 6-phosphate) 0 to 0.003 M, Km(NADP+) 1.4e-05 ± 2e-06 M, Km(Glucose 6-phosphate) 0.00098 ± 8.2e-05 M, concentration(Mg2+) 0.01 M, concentration(NADP+) 0 to 0.00015 M
  - Glucose 6-phosphate + NADP+ => H+ + NADPH + 6-Phospho-D-glucono-1,5-lactone; tissue root; activated by Mg2+; inhibited by ATP; pH 8; concentration(ATP) 0.002 M, concentration(Glucose 6-phosphate) 0 to 0.003 M, concentration(Mg2+) 0.01 M, concentration(NADP+) 0.00015 M, Km(Glucose 6-phosphate) 0.00084 ± 6.5e-05 M
  - Glucose 6-phosphate + NADP+ => H+ + NADPH + 6-Phospho-D-glucono-1,5-lactone; tissue root; inhibited by ATP; rate law Inhibition; pH 8; concentration(Glucose 6-phosphate) 0 to 0.003 M, concentration(ATP) 0.002 M, concentration(NADP+) 0.00015 M, Km(Glucose 6-phosphate) 0.001 ± 0.00013 M
  - NADP+ + Glucose 6-phosphate => NADPH + 6-Phospho-D-glucono-1,5-lactone + H+; tissue root; activated by Mg2+; pH 8; Km(Glucose 6-phosphate) 0.00041 ± 0.0001 M, concentration(Glucose 6-phosphate) 0 to 0.003 M, concentration(Mg2+) 0.01 M, concentration(NADP+) 0.00015 M
  - Glucose 6-phosphate + NADP+ => H+ + NADPH + 6-Phospho-D-glucono-1,5-lactone; tissue root; activated by Mg2+; pH 8; concentration(Glucose 6-phosphate) 0 to 0.003 M, Km(Glucose 6-phosphate) 0.00056 ± 6e-05 M, concentration(NADP+) 0.00015 M, concentration(Mg2+) 0.01 M
  - Glucose 6-phosphate + NADP+ => H+ + NADPH + 6-Phospho-D-glucono-1,5-lactone; tissue root; activated by Mg2+; pH 8; Km(Glucose 6-phosphate) 0.00097 ± 7e-05 M, concentration(Mg2+) 0.01 M, concentration(Glucose 6-phosphate) 0 to 0.003 M, concentration(NADP+) 0.00015 M
  - NADP+ + Glucose 6-phosphate => NADPH + 6-Phospho-D-glucono-1,5-lactone + H+; tissue root; activated by Mg2+; inhibited by Reduced dithiothreitol
  - NADP+ + Glucose 6-phosphate => NADPH + 6-Phospho-D-glucono-1,5-lactone + H+; tissue root; activated by Sodium tetrathionate, Mg2+
Leuconostoc mesenteroides: glucose-6-phosphate dehydrogenase (EC 1.1.1.49), zwf (P11411). Source: Delineation of the Roles of Amino Acids Involved in the Catalytic Functions of Leuconostoc mesenteroides Glucose 6-Phosphate Dehydrogenase (PMID 11106479).
  - Glucose 6-phosphate + NADP+ => H+ + NADPH + 6-Phospho-D-glucono-1,5-lactone
  - Glucose 6-phosphate + NADP+ => 6-Phospho-D-glucono-1,5-lactone + NADPH + H+
  - Glucose 6-phosphate + NADP+ => NADPH + H+ + 6-Phospho-D-glucono-1,5-lactone
  - NADP+ + Glucose 6-phosphate => H+ + 6-Phospho-D-glucono-1,5-lactone + NADPH
  - Glucose 6-phosphate + NADP+ => H+ + 6-Phospho-D-glucono-1,5-lactone + NADPH
  - Glucose 6-phosphate + NADP+ => 6-Phospho-D-glucono-1,5-lactone + H+ + NADPH
  - NADP+ + Glucose 6-phosphate => 6-Phospho-D-glucono-1,5-lactone + NADPH + H+
  - NADP+ + Glucose 6-phosphate => 6-Phospho-D-glucono-1,5-lactone + H+ + NADPH
  - NADP+ + Glucose 6-phosphate => NADPH + 6-Phospho-D-glucono-1,5-lactone + H+
  - Glucose 6-phosphate + NADP+ => NADPH + H+ + 6-Phospho-D-glucono-1,5-lactone; rate law Competitive inhibition; recombinant; pH 7.6, 25 °C; Ki(NADPH) 3.1e-05 ± 2.4e-06 M, Km(NADP+) 7.7e-06 ± 4.5e-07 M
Leuconostoc mesenteroides: glucose-6-phosphate dehydrogenase (EC 1.1.1.49), zwf (P11411). Source: Lysine-21 of Leuconostoc mesenteroides glucose 6-phosphate dehydrogenase participates in substrate binding through charge-charge interaction (PMID 1304341).
  - NADP+ + Glucose 6-phosphate => H+ + NADPH + 6-Phospho-D-glucono-1,5-lactone; rate law Sequential ordered Bi Bi; recombinant; pH 7.6, 25 °C; kcat/Km(Glucose 6-phosphate) 4.583e+06 M^-1 s^-1, Km(Glucose 6-phosphate) 0.000114 ± 1.05e-05 M, kcat 521.7 s^-1, Km(NADP+) 7.99e-06 ± 7.22e-07 M, Ki(NADP+) 3.37e-06 ± 1.23e-06 M
  - Glucose 6-phosphate + NADP+ => NADPH + H+ + 6-Phospho-D-glucono-1,5-lactone
  - NADP+ + Glucose 6-phosphate => NADPH + 6-Phospho-D-glucono-1,5-lactone + H+
Nostoc sp.: glucose-6-phosphate dehydrogenase (EC 1.1.1.49).
  - NADP+ + Glucose 6-phosphate => NADPH + 6-Phospho-D-glucono-1,5-lactone + H+; rate law Hill Cooperativity; pH 7, 25 °C; concentration(Glucose 6-phosphate) 0 to 0.02 M, concentration(Ca2+) 0.01 M, S_half(Glucose 6-phosphate) 0.054 M, Hill coefficient(Glucose 6-phosphate) 4.1, Vmax 0.0002133 mol s^-1 g^-1, concentration(NADP+) 0.001 M
  - NADP+ + Glucose 6-phosphate => NADPH + H+ + 6-Phospho-D-glucono-1,5-lactone; rate law Hill Cooperativity; pH 7.5, 25 °C; Vmax 0.0001933 mol s^-1 g^-1, concentration(Ca2+) 0.01 M, concentration(Glucose 6-phosphate) 0 to 0.02 M, concentration(NADP+) 0.001 M, Hill coefficient(Glucose 6-phosphate) 4, S_half(Glucose 6-phosphate) 0.049 M
  - Glucose 6-phosphate + NADP+ => H+ + NADPH + 6-Phospho-D-glucono-1,5-lactone; rate law Hill Cooperativity; pH 8, 25 °C; Vmax 0.0001467 mol s^-1 g^-1, S_half(Glucose 6-phosphate) 0.052 M, concentration(Glucose 6-phosphate) 0 to 0.02 M, concentration(Ca2+) 0.01 M, concentration(NADP+) 0.001 M, Hill coefficient(Glucose 6-phosphate) 3.3
  - NADP+ + Glucose 6-phosphate => H+ + 6-Phospho-D-glucono-1,5-lactone + NADPH; rate law Hill Cooperativity; pH 7, 25 °C; Vmax 7e-05 mol s^-1 g^-1, S_half(Glucose 6-phosphate) 0.0022 M, concentration(Ca2+) 0.01 M, concentration(NADP+) 0.001 M, concentration(Glucose 6-phosphate) 0 to 0.02 M, Hill coefficient(Glucose 6-phosphate) 1.6
  - Glucose 6-phosphate + NADP+ => NADPH + 6-Phospho-D-glucono-1,5-lactone + H+; rate law Hill Cooperativity; pH 7.5, 25 °C; concentration(NADP+) 0.001 M, S_half(Glucose 6-phosphate) 0.0043 M, concentration(Glucose 6-phosphate) 0 to 0.02 M, Hill coefficient(Glucose 6-phosphate) 1.8, concentration(Ca2+) 0.01 M, Vmax 6.667e-05 mol s^-1 g^-1
  - Glucose 6-phosphate + NADP+ => 6-Phospho-D-glucono-1,5-lactone + H+ + NADPH; rate law Hill Cooperativity; pH 8, 25 °C; concentration(NADP+) 0.001 M, concentration(Ca2+) 0.01 M, S_half(Glucose 6-phosphate) 0.0072 M, concentration(Glucose 6-phosphate) 0 to 0.02 M, Hill coefficient(Glucose 6-phosphate) 2.1, Vmax 6e-05 mol s^-1 g^-1
  - NADP+ + Glucose 6-phosphate => NADPH + H+ + 6-Phospho-D-glucono-1,5-lactone; rate law Hill Cooperativity; pH 8, 25 °C; concentration(NADP+) 0 to 0.001 M, concentration(Ca2+) 0.01 M, S_half(NADP+) 0.00016 ± 2e-05 M, concentration(Glucose 6-phosphate) 0.02 M, Hill coefficient(NADP+) 2
  - Glucose 6-phosphate + NADP+ => NADPH + 6-Phospho-D-glucono-1,5-lactone + H+; rate law Hill Cooperativity; pH 8, 25 °C; concentration(NADP+) 0 to 0.001 M, Hill coefficient(NADP+) 2, concentration(Ca2+) 0.01 M, concentration(Glucose 6-phosphate) 0.02 M, S_half(NADP+) 0.00016 ± 2e-05 M
Otala lactea: glucose-6-phosphate dehydrogenase (EC 1.1.1.49). Source: Glucose-6-phosphate dehydrogenase regulation during hypometabolism (PMID 16256936).
  - Glucose 6-phosphate + NADP+ => NADPH + H+ + 6-Phospho-D-glucono-1,5-lactone; tissue hepatopancreas; activated by Citrate; rate law Michaelis-Menten; pH 7.8, 22 °C; concentration(NADP+) 0.001 M, Km(Glucose 6-phosphate) 0.00141 ± 0.0003 M, concentration(Glucose 6-phosphate) 0 to 0.01 M, Vmax 9e-07 ± 8.333e-08 katal g^-1, Activation constant(Citrate) 0.0026 ± 0.0005 M
  - NADP+ + Glucose 6-phosphate => NADPH + 6-Phospho-D-glucono-1,5-lactone + H+; tissue hepatopancreas; activated by Citrate; rate law Hill Cooperativity; pH 7.8, 22 °C; S_half(NADP+) 0.00021 ± 5e-05 M, Hill coefficient(NADP+) 1.8 to 2.4, concentration(NADP+) 0 to 0.001 M, Activation constant(Citrate) 0.0026 ± 0.0005 M, concentration(Glucose 6-phosphate) 0.005 M, Vmax 9e-07 ± 8.333e-08 katal g^-1
  - NADP+ + Glucose 6-phosphate => 6-Phospho-D-glucono-1,5-lactone + NADPH + H+; tissue hepatopancreas; activated by Citrate; rate law Michaelis-Menten; pH 7.8, 22 °C; Vmax 1.317e-06 ± 1.333e-07 katal g^-1, Activation constant(Citrate) 0.0017 ± 0.0004 M, Km(Glucose 6-phosphate) 0.00076 ± 0.00026 M, concentration(Glucose 6-phosphate) 0 to 0.01 M, concentration(NADP+) 0.001 M
  - Glucose 6-phosphate + NADP+ => 6-Phospho-D-glucono-1,5-lactone + NADPH + H+; tissue hepatopancreas; activated by Citrate; rate law Hill Cooperativity; pH 7.8, 22 °C; Hill coefficient(NADP+) 1.8 to 2.4, Vmax 1.317e-06 ± 1.333e-07 katal g^-1, Activation constant(Citrate) 0.0017 ± 0.0004 M, concentration(Glucose 6-phosphate) 0.005 M, S_half(NADP+) 0.00019 ± 4e-05 M, concentration(NADP+) 0 to 0.001 M
  - NADP+ + Glucose 6-phosphate => NADPH + 6-Phospho-D-glucono-1,5-lactone + H+; tissue hepatopancreas; activated by Citrate; rate law Michaelis-Menten; pH 7.8, 22 °C; Km(Glucose 6-phosphate) 0.00168 ± 0.00048 M, concentration(NADP+) 0.001 M, Vmax 5.267e-06 ± 7e-07 katal g^-1, Activation constant(Citrate) 0.0031 ± 0.0008 M, concentration(Glucose 6-phosphate) 0 to 0.01 M
  - Glucose 6-phosphate + NADP+ => H+ + 6-Phospho-D-glucono-1,5-lactone + NADPH; tissue hepatopancreas; activated by Citrate; rate law Hill Cooperativity; pH 7.8, 22 °C; S_half(NADP+) 0.00025 ± 8e-05 M, Vmax 5.267e-06 ± 7e-07 katal g^-1, concentration(Glucose 6-phosphate) 0.005 M, Activation constant(Citrate) 0.0031 ± 0.0008 M, concentration(NADP+) 0 to 0.001 M, Hill coefficient(NADP+) 1.8 to 2.4
  - NADP+ + Glucose 6-phosphate => NADPH + H+ + 6-Phospho-D-glucono-1,5-lactone; tissue hepatopancreas; activated by Citrate; rate law Michaelis-Menten; pH 7.8, 22 °C; concentration(Glucose 6-phosphate) 0 to 0.01 M, Activation constant(Citrate) 0.0014 ± 0.0005 M, concentration(NADP+) 0.001 M, Km(Glucose 6-phosphate) 0.00062 ± 0.00033 M, Vmax 9.2e-06 ± 8.667e-07 katal g^-1
  - Glucose 6-phosphate + NADP+ => NADPH + 6-Phospho-D-glucono-1,5-lactone + H+; tissue hepatopancreas; activated by Citrate; rate law Hill Cooperativity; pH 7.8, 22 °C; S_half(NADP+) 0.00019 ± 8e-05 M, concentration(NADP+) 0 to 0.001 M, Vmax 9.2e-06 ± 8.667e-07 katal g^-1, concentration(Glucose 6-phosphate) 0.005 M, Activation constant(Citrate) 0.0014 ± 0.0005 M, Hill coefficient(NADP+) 1.8 to 2.4
Pisum sativum: glucose-6-phosphate dehydrogenase (EC 1.1.1.49), G6PDH1 (Q2VEW3). Source: Correlated changes of some enzyme activities and cofactor and substrate contents of pea cotyledon tissue during germination (PMID 4385939).
  - NADP+ + Glucose 6-phosphate => NADPH + H+ + 6-Phospho-D-glucono-1,5-lactone; tissue cotyledon; pH 7.4, 25 °C; concentration(Glucose 6-phosphate) 0 to 0.005 M, concentration(NADP+) 0.005 M, Km(Glucose 6-phosphate) 0.00069 M
Pseudomonas aeruginosa: glucose-6-phosphate dehydrogenase [NAD(P)+] (EC 1.1.1.363), zwf (O68282). Source: Cloning and characterization of the Pseudomonas aeruginosa zwf gene encoding glucose-6-phosphate dehydrogenase, an enzyme important in resistance to methyl viologen (paraquat) (PMID 9537370).
  - NADP+ + Glucose 6-phosphate => H+ + NADPH + 6-Phospho-D-glucono-1,5-lactone; rate law Michaelis-Menten; recombinant; pH 7.8, 22 °C; specific enz. activity 0.00115 mol s^-1 g^-1, concentration(Glucose 6-phosphate) 0 to 0.01 M, concentration(unknown compound) 4.2e-09 M, concentration(NADP+) 0.0004 M, Km(Glucose 6-phosphate) 0.00053 M
  - NADP+ + Glucose 6-phosphate => NADPH + H+ + 6-Phospho-D-glucono-1,5-lactone; rate law Michaelis-Menten; recombinant; pH 7.8, 22 °C; concentration(Glucose 6-phosphate) 0.001 M, concentration(unknown compound) 4.2e-09 M, Km(NADP+) 5.7e-05 M, concentration(NADP+) 0 to 0.0005 M
Rattus norvegicus: glucose 1-dehydrogenase (EC 1.1.1.47), H6pd (D4A7D7). Source: Hexose-6-phosphate dehydrogenase of rat liver microsomes. Isolation by affinity chromatography and properties (PMID 6801033).
  - Glucose 6-phosphate + NADP+ => 6-Phospho-D-glucono-1,5-lactone + H+ + NADPH; tissue liver; rate law Michaelis-Menten; pH 10, 22 °C; Vmax 5.6e-05 katal g^-1, concentration(Glucose 6-phosphate) 0 to 0.001 M, Km(Glucose 6-phosphate) 2.53e-05 M, concentration(NADP+) 0.00017 M
  - NADP+ + Glucose 6-phosphate => NADPH + H+ + 6-Phospho-D-glucono-1,5-lactone; tissue liver; rate law Michaelis-Menten; pH 7.2, 22 °C; concentration(NADP+) 0.00017 M, concentration(Glucose 6-phosphate) 0 to 0.001 M, Vmax 1.26e-05 katal g^-1, Km(Glucose 6-phosphate) 1.9e-06 M
  - NADP+ + Glucose 6-phosphate => 6-Phospho-D-glucono-1,5-lactone + NADPH + H+; tissue liver; rate law Michaelis-Menten; pH 10, 22 °C; Vmax 7.25e-05 katal g^-1, concentration(Glucose 6-phosphate) 0.001 M, Km(NADP+) 1.4e-06 M, concentration(NADP+) 0 to 0.00017 M
  - NADP+ + Glucose 6-phosphate => 6-Phospho-D-glucono-1,5-lactone + NADPH + H+; tissue liver; rate law Michaelis-Menten; pH 7.2, 22 °C; concentration(NADP+) 0 to 0.00017 M, Vmax 2.133e-05 katal g^-1, Km(NADP+) 3e-07 M, concentration(Glucose 6-phosphate) 0.001 M
Solanum tuberosum: glucose-6-phosphate dehydrogenase (EC 1.1.1.49). Source: Molecular characterization of a novel glucose-6-phosphate dehydrogenase from potato (Solanum tuberosum L.) (PMID 10998184).
  - Glucose 6-phosphate + NADP+ => H+ + NADPH + 6-Phospho-D-glucono-1,5-lactone; rate law Michaelis-Menten; recombinant; pH 8, 25 °C; Km(Glucose 6-phosphate) 0.0004 M, concentration(NADP+) 0.0002 M, concentration(Glucose 6-phosphate) 0.001 to 0.05 M, Vmax 0.001083 katal g^-1
  - NADP+ + Glucose 6-phosphate => 6-Phospho-D-glucono-1,5-lactone + H+ + NADPH; rate law Michaelis-Menten; recombinant; pH 8, 25 °C; concentration(Glucose 6-phosphate) 0.05 M, concentration(NADP+) 1e-06 to 0.0005 M, Vmax 0.001083 katal g^-1, Km(NADP+) 2e-05 M
  - NADP+ + Glucose 6-phosphate => NADPH + 6-Phospho-D-glucono-1,5-lactone + H+; rate law Product inhibition; recombinant; pH 8, 25 °C; concentration(NADPH) 0 to 0.0001 M, Ki(NADPH) 7e-05 M, concentration(NADP+) 1e-05 to 5e-05 M, concentration(Glucose 6-phosphate) 0.05 M
Thermotoga maritima: glucose-6-phosphate dehydrogenase (EC 1.1.1.49).
  - Glucose 6-phosphate + NADP+ => H+ + 6-Phospho-D-glucono-1,5-lactone + NADPH; rate law Michaelis-Menten; recombinant; pH 7.4, 80 °C; kcat 3.5e+04 s^-1, concentration(Glucose 6-phosphate) 0 to 0.002 M, kcat/Km(Glucose 6-phosphate) 1.75e+08 M^-1 s^-1, Km(Glucose 6-phosphate) 0.0002 M, Vmax 0.0003333 katal g^-1, concentration(NADP+) 0.0005 M
  - Glucose 6-phosphate + NADP+ => 6-Phospho-D-glucono-1,5-lactone + H+ + NADPH; rate law Michaelis-Menten; recombinant; pH 7.4, 80 °C; Vmax 0.0003333 katal g^-1, Km(NADP+) 4e-05 M, concentration(Glucose 6-phosphate) 0.002 M, kcat/Km(NADP+) 8.9e+08 M^-1 s^-1, kcat 3.5e+04 s^-1
  - Glucose 6-phosphate + NADP+ => NADPH + 6-Phospho-D-glucono-1,5-lactone + H+; rate law Competitive product inhibition; recombinant; pH 7.4, 80 °C; concentration(Glucose 6-phosphate) 0.0004 M, Ki(NADPH) 0.00011 M, concentration(NADP+) 0.0001 M
  - Glucose 6-phosphate + NADP+ => NADPH + 6-Phospho-D-glucono-1,5-lactone + H+; rate law Michaelis-Menten; recombinant; pH 7.4, 80 °C; concentration(Glucose 6-phosphate) 0.002 M, concentration(NADPH) 4e-05 M, Vmax 0.0003333 katal g^-1, Km(NADP+) 6e-05 M
Ustilago maydis: glucose-6-phosphate dehydrogenase (EC 1.1.1.49). Source: Glycolysis in Ustilago maydis (PMID 18803552).
  - NADP+ + Glucose 6-phosphate => NADPH + H+ + 6-Phospho-D-glucono-1,5-lactone
Zea mays: glucose-6-phosphate dehydrogenase (EC 1.1.1.49). Source: Glucose 6-phosphate dehydrogenase isozymes of maize leaves : some comparative properties (PMID 16663658).
  - NADP+ + Glucose 6-phosphate => 6-Phospho-D-glucono-1,5-lactone + H+ + NADPH; tissue leaf; rate law Michaelis-Menten; pH 7.5; Km(NADP+) 8e-06 ± 2e-06 M, concentration(unknown compound) 0.17 mg/ml, concentration(NADP+) 3e-06 to 6e-05 M, concentration(Glucose 6-phosphate) 0.0025 M
  - NADP+ + Glucose 6-phosphate => H+ + 6-Phospho-D-glucono-1,5-lactone + NADPH; tissue leaf; rate law Michaelis-Menten; pH 7.5; concentration(NADP+) 0.00012 M, concentration(unknown compound) 0.17 mg/ml, concentration(Glucose 6-phosphate) 0.0005 to 0.005 M, Km(Glucose 6-phosphate) 0.00057 ± 6e-05 M
  - NADP+ + Glucose 6-phosphate => 6-Phospho-D-glucono-1,5-lactone + NADPH + H+; tissue leaf; inhibited by ATP; rate law Competitive inhibition; pH 7.5; concentration(NADP+) 3e-06 to 6e-05 M, Ki(ATP) 0.00064 ± 7e-05 M, concentration(Glucose 6-phosphate) 0.0025 M, concentration(ATP) 0 to 0.002 M
  - NADP+ + Glucose 6-phosphate => 6-Phospho-D-glucono-1,5-lactone + H+ + NADPH; tissue leaf; inhibited by ADP; rate law Competitive inhibition; pH 7.5; concentration(NADP+) 3e-06 to 6e-05 M, Ki(ADP) 0.00113 ± 5e-05 M, concentration(ADP) 0 to 0.002 M, concentration(Glucose 6-phosphate) 0.0025 M
  - NADP+ + Glucose 6-phosphate => NADPH + 6-Phospho-D-glucono-1,5-lactone + H+; tissue leaf; rate law Michaelis-Menten; pH 7.5; Km(NADP+) 1.9e-05 ± 2e-06 M, concentration(Glucose 6-phosphate) 0.0025 M, concentration(NADP+) 3e-06 to 6e-05 M
  - Glucose 6-phosphate + NADP+ => NADPH + H+ + 6-Phospho-D-glucono-1,5-lactone; tissue leaf; rate law Michaelis-Menten; pH 7.5; concentration(NADP+) 0.00012 M, Km(Glucose 6-phosphate) 0.00033 ± 8e-05 M, concentration(Glucose 6-phosphate) 0.0005 to 0.005 M
  - Glucose 6-phosphate + NADP+ => NADPH + 6-Phospho-D-glucono-1,5-lactone + H+; tissue leaf; inhibited by ATP; rate law Competitive inhibition; pH 7.5; concentration(Glucose 6-phosphate) 0.0025 M, Ki(ATP) 0.0014 ± 0.0001 M, concentration(ATP) 0 to 0.002 M, concentration(NADP+) 3e-06 to 6e-05 M, concentration(unknown compound) 0.5 mg/ml
  - NADP+ + Glucose 6-phosphate => 6-Phospho-D-glucono-1,5-lactone + NADPH + H+; tissue leaf; inhibited by ADP; rate law Competitive inhibition; pH 7.5; concentration(Glucose 6-phosphate) 0.0025 M, concentration(ADP) 0 to 0.002 M, concentration(NADP+) 0.003 to 0.06 M, concentration(unknown compound) 0.5 mg/ml, Ki(ADP) 0.0035 ± 0.0003 M